Caption: Inflammasome and metabolism in systemic sclerosis. Molecular pathways involved in the metabolic regulation of the NLRP3 inflammasome in SSc: TCA cycle, fatty acid imbalance, and amino-acid metabolism. In SSc, a complex biological loop in which the TGF-β1 rich microenvironment, the upregulated glutamine metabolism, and the fatty acid dysregulation, could lead to both inflammasome activation with IL-1β release and myofibroblasts differentiation, thus foraging the inflammation-driven fibrosis. Succinate is formed in the TCA cycle; its levels increase the TGF-β1-induced HIF-1α expression, promoting fibroblast differentiation. High levels of succinate can support IL-1β expression by stabilizing HIF-1α for IL-1β transcript expression to occur. This process is inhibited by itaconate. TGF‐β1 itself is able to enhance succinate production, thus foraging this biological loop. SSc fibroblasts have an increased glutaminase expression, and an altered glutamine metabolism is an ubiquitous trait in SSc. The glutammate-glutamine pathway activates the NLPR3 inflammasome. Fatty acid metabolism has been implicated in the regulation of NLRP3 inflammasome: metabolic imbalance itself act as a cue to activate an inflammatory response, though the production of mitochondrial reactive oxygen species (mtROS), which directly activate the NLRP3 inflammasome. PUFAs, particularly ω-3 PUFA, regulate NLRP3 inflammasome activation, acting as potent inhibitors of both caspase-1 activation and IL-1β release. Fatty acid metabolism is dysregulated in SSc, and intradermal adipose tissue is atrophied and replaced by collagen-rich fibrous tissue in SSc. SSc, systemic sclerosis; TGF-β1, transforming-growth factor beta-1; HIF-1α, hypoxia-inducible factor-1alpha; TCA, tricarboxylil acid; IL-1β, interleukin-1 beta; PUFAs, long-chain polyunsaturated fatty acids.
Paper: Interleukin-1 and Systemic Sclerosis: Getting to the Heart of Cardiac Involvement. Giacomo De Luca, et al. Front Immunol. 2021;12:653950. PMC8021854, F1
Pathway figure: Inflammasome and metabolism in systemic sclerosis
